dchs2 (ZFIN:ZDB-GENE-150311-2)
GO-CAM causal activity model. Organism: Danio rerio.

Annotated activities:
- dchs2 acts causally upstream of or within cartilage morphogenesis [PMID 25340762]